DNA damage response (DDR) due to DSB
Emerging Therapeutic Targets Against Toxoplasma gondii: Update on DNA Repair Response Inhibitors and Genotoxic Drugs. Sergio O. Angel, et al. Front Cell Infect Microbiol. 2020;10:289. PMC7325978, F1

Model of DNA damage response (DDR) due to DSB. (A) The panel shows the cascade of events that are triggered by a DSB and the factors that affect the choice of HRR or NHEJ. (B) The hypothesis of the use of the HRR pathway as a drug target for the development of new anti-T. gondii therapies is graphed.
